2-Methylacetoacetyl-CoA (cpd02124) in ModelSEED biochemistry

formula C26H38N7O18P3S, charge -4, mass 862.0; SMILES CC(=O)C(C)C(=O)SCCNC(=O)CCNC(=O)[C@H](O)C(C)(C)COP(=O)([O-])OP(=O)([O-])OC[C@H]1O[C@@H](n2cnc3c(N)ncnc32)[C@H](O)[C@@H]1OP(=O)([O-])[O-]; InChIKey NHNODHRSCRALBF-NQNBQJKNSA-J

Synonyms: 2-Methyl-3-acetoacetyl-CoA; 2-methyl-3-acetoacetyl-CoA; 2-methyl-3-oxobutanoyl-CoA; 2-methyl-acetoacetyl-CoA; 2-methylacetoacetyl coenzyme A; 2-methylacetoacetyl-CoA tetraanion; 2-methylacetoacetyl-coenzyme A(4-); 3'-phosphonatoadenosine 5'-{3-[(3R)-3-hydroxy-2,2-dimethyl-4-{[3-({2-[(2-methyl-3-oxobutanoyl)sulfanyl]ethyl}amino)-3-oxopropyl]amino}-4-oxobutyl]diphosphate}

KEGG C03344; MetaCyc 2-METHYL-ACETO-ACETYL-COA; ChEBI 57335; BiGG 2maacoa

Formed in:
- Acetyl-CoA + Propionyl-CoA <=> CoA + 2-Methylacetoacetyl-CoA (rxn00676, EC 2.3.1.16, 2.3.1.9)
- NAD + 2-methyl-3-hydroxy-butyryl-CoA <=> NADH + H+ + 2-Methylacetoacetyl-CoA (rxn02933, EC 1.1.1.178, 1.1.1.35)
- NAD + 3-Hydroxy-2-methyl-butyryl-CoA <=> NADH + 2 H+ + 2-Methylacetoacetyl-CoA (rxn13419)
- NAD + 2-methyl-3-hydroxy-butyryl-CoA => NADH + ADP + 2-Methylacetoacetyl-CoA (rxn31677, EC 1.1.1.35)